EC 3.5.3.12: agmatine deiminase (BRENDA) (part 1 of 3)
Reaction: agmatine + H2O = N-Carbamoylputrescine + NH3
Class: Hydrolases > Acting on carbon-nitrogen bonds, other than peptide bonds > In linear amidines
Synonyms: More, agmatine amidinohydrolase, putrescine synthase, agmatine deiminase, AIH, AguA, agmatine iminohydrolase, aguA protein, AgDI, agu2A, AgD, agmatine deiminaseHpAgD, agmatine deiminases, SmAgD, PgAgD, aguA2, AguA1
BRENDA pathways: polyamine pathway; urea cycle
KEGG pathways: Arginine and proline metabolism; Biosynthesis of secondary metabolites
MetaCyc pathways: L-arginine biosynthesis I (via L-ornithine); L-arginine biosynthesis II (acetyl cycle); L-arginine biosynthesis IV (archaea); L-arginine degradation IV (arginine decarboxylase/agmatine deiminase pathway); L-arginine degradation XIII (reductive Stickland reaction); L-arginine degradation XIV (oxidative Stickland reaction); L-citrulline biosynthesis; L-citrulline degradation; putrescine biosynthesis II; urea cycle

Protein:
- Zea mays, Escherichia coli, Helianthus annuus, Arachis hypogaea, Lathyrus sativus, Glycine max, Hordeum vulgare, Soja hispida, Nicotiana tabacum, Oryza sativa, Pseudomonas aeruginosa, Streptococcus mutans, Streptococcus mutans UA159, Lentilactobacillus hilgardii, Lentilactobacillus hilgardii XB, Bacillus cereus, Bacillus cereus CECT 148, Lentilactobacillus hilgardii X1B, no activity in Streptococcus gordonii, Streptococcus criceti, Streptococcus criceti AHT, Streptococcus downei, Streptococcus downei 33748, Streptococcus oralis, Streptococcus salivarius, Streptococcus sobrinus, Streptococcus sobrinus 6715, Bacteria, Helicobacter pylori, Porphyromonas gingivalis, Bacillus cereus ATCC 14579, Enterococcus faecalis, Enterococcus faecalis ATCC 11700, Listeria monocytogenes, Listeria monocytogenes 10403S, Enterococcus faecalis JH2-2 [Smith 1969, Sindhu 1979, Yanagisawa 1981, Srivenugopal 1981, Legaz 1983, Chaudhuri 1985, Prasad 1986, Park 1991, Nakada 2003, Griswold 2006, Yanagisawa 2001, Arena 2008, Landete 2008, Griswold 2009, Coton 2010, Liu 2009b, Jones 2010b, Landete 2010, Marchenko 2015, Cheng 2013, Chen 2013, Suarez 2013]
- ATCC 11700; Enterococcus faecalis [Simon 1982]
- C-x; Rhodococcus sp., Rhodococcus sp. C-x [Shoeb 1996]
- L. cv Goldencross Bantam T51; Zea mays [Yanagisawa 1981]
- Lactobacillus sakei 23K is unable to produce putrescine since no putrescine carbamoyltransferase can be amplified; Latilactobacillus sakei [Landete 2010]
- PAO1; Pseudomonas aeruginosa [Landete 2010]
- apple, Mill. var. Lord lambourne; no activity in Malus sylvestris [Smith 1969]
- barley, L. var. zephyr; Hordeum vulgare [Smith 1969]
- brussels sprouts, var. gemmifera Zenker; cabbage, L. var. capitata L.; Brassica oleracea [Smith 1969]
- corn, L. variety Hy2x07; Zea mays [Le Rudulier 1980]
- cucumber; Cucumis sativus [Prasad 1986]
- cv. Tokiwajibae; Cucumis sativus [Sakakibara 2003]
- genospecies 1; no activity in Streptococcus sanguinis [Griswold 2009]
- genospecies 2; Streptococcus sanguinis [Griswold 2009]
- groundnut, L. cv Punjab-1; Arachis hypogaea [Sindhu 1979]
- oat, L. var. Black Supreme; Avena sativa [Smith 1969]
- pea, L. var. Meteor; no activity in Pisum sativum [Smith 1969]
- phycobiont/mycobiont, enzyme localized in the mycobiont, growing on Quercus pyrenaica; Evernia prunastri [Legaz 1983]
- rice; Oryza sativa [Chaudhuri 1985]
- rye, L.; no activity in Secale cereale [Smith 1969]
- soybean, L.; Glycine max [Le Rudulier 1980]
- strain ATCC11700; Enterococcus faecalis, Enterococcus faecalis ATCC 11700 [Landete 2008]
- strain FA-1 and strain BHT; Streptococcus ratti [Griswold 2009]
- strain UA159 and strain GS-5; Streptococcus mutans [Griswold 2009]
- strain UA159, strain WTZ as construt of lacZ; Streptococcus mutans [Liu 2009a]
- sunflower, L. var. Sutton's giant yellow; Helianthus annuus [Smith 1969]
- wheat, var. Atle; no activity in Triticum aestivum [Smith 1969]
- A0A0H2Z743, A0A0H2Z8C6 (A0A0H2Z743: isoform agu2A'; A0A0H2Z8C6: isoform agu2A); Pseudomonas aeruginosa PA14 [Williams 2010]
- A0A0H3G8U9; Listeria monocytogenes serotype 1/2a, Listeria monocytogenes serotype 1/2a 10403S [Soares 2016]
- aguA (Q5KR05); Selenomonas ruminantium [Liao 2008]
- aguA (Q837U5); Enterococcus faecalis, Enterococcus faecalis ATCC 700802 [Perez 2017]
- aguA (Q837U5) (strain SD10); Enterococcus faecalis, Enterococcus faecalis ATCC 700802 [Llacer 2007]
- aguA (Q9I6J9); Pseudomonas aeruginosa [Nakada 2001]
- aguA (Q9I6J9) (aguA (Q9I6J9): CECT 4122); Pseudomonas aeruginosa [Landete 2008]
- AIH (Q8GWW7) (gene At5g08170); Arabidopsis thaliana [Janowitz 2003]
- Cj0949c (Q0P9V0); Campylobacter jejuni subsp. jejuni serotype O:2, Campylobacter jejuni subsp. jejuni serotype O:2 ATCC 700819 [Shek 2017]
- jhp_0042 (Q9ZN18); Helicobacter pylori [Jones 2010a]
- S0F349 (formerly Lactococcus lactis subsp. cremoris GE2-14); Lactococcus cremoris, Lactococcus cremoris CECT 8666 [del Rio 2015]

Reaction and mechanism:
- agmatine + H2O = N-carbamoylputrescine + NH3 (like other GME hydrolases the enzyme possesses a high pKa active site Cys, suggesting that the enzyme employs a reverse protonation mechanism); Helicobacter pylori, Porphyromonas gingivalis, Streptococcus mutans [Jones 2010b]
- agmatine + H2O = N-carbamoylputrescine + NH3 (the enzyme does not show activity of EC 2.1.3.3, ornithine carbamoyltransferase, EC 2.1.3.6, putrescine carbamoyltransferase, and EC 2.7.2.2, carbamate kinase, while putrescine synthase is a multifunctional enzyme, overview); Cucumis sativus [Sakakibara 2003]
- agmatine + H2O = N-carbamoylputrescine + NH3 (the plant enzyme also catalyzes the reactions of EC 2.1.3.3, ornithine carbamoyltransferase, EC 2.1.3.6, putrescine carbamoyltransferase, and EC 2.7.2.2, carbamate kinase, thus functioning as a putrescine synthase, converting agmatine and ornithine into putrescine and citrulline, respectively, Cys180 and Cys366 are involved in catalysis but are not essential, residues are located in the substrate binding pocket); Arabidopsis thaliana [Janowitz 2003]

Natural substrates and products:
- agmatine + H2O -> N-carbamoylputrescine + NH3; Zea mays, Glycine max, Hordeum vulgare, Avena sativa, Brassica oleracea, Helianthus annuus, Escherichia coli, Arachis hypogaea, Lathyrus sativus, Enterococcus faecalis, Soja hispida, Evernia prunastri, Nicotiana tabacum, Oryza sativa, Cucumis sativus, Rhodococcus sp., Rhodococcus sp. C-x, Lactococcus cremoris, Lactococcus cremoris CECT 8666, Streptococcus mutans, Streptococcus mutans UA159, Listeria monocytogenes, Listeria monocytogenes 10403S, Enterococcus faecalis JH2-2 [Le Rudulier 1980, Smith 1969, Sindhu 1979, Yanagisawa 1981, Srivenugopal 1981, Simon 1982, Legaz 1983, Chaudhuri 1985, Prasad 1986, Park 1991, Shoeb 1996, del Rio 2015, Marchenko 2015, Cheng 2013, Chen 2013, Suarez 2013]
- agmatine + H2O -> N-carbamoylputrescine + NH3 (Pseudomonas aeruginosa is an organism with high putrescine production activity compared to other microorganisms, overview); Pseudomonas aeruginosa [Landete 2008]
- agmatine + H2O -> N-carbamoylputrescine + NH3 (the ability of Listeria monocytogenes to survive in extreme environments (i.e. low temperatures and pH) may arise, at least in part, from agmatine catabolism via the agmatine deiminase system. This catabolic pathway utilizes an agmatine deiminase to hydrolyse agmatine into N-carbamoylputrescine, with concomitant release of ammonia, which increases the pH, thus mitigating the ill effects of the acidic environment); Listeria monocytogenes serotype 1/2a, Listeria monocytogenes serotype 1/2a 10403S [Soares 2016]
- agmatine + H2O -> N-carbamoylputrescine + NH3 (the enzyme is involved in putrescine biosynthesis); Enterococcus faecalis, Enterococcus faecalis ATCC 700802 [Perez 2017]
- agmatine + H2O -> N-carbamoylputrescine + NH3 (the enzyme is involved in the biosynthesis of polyamines); Campylobacter jejuni subsp. jejuni serotype O:2, Campylobacter jejuni subsp. jejuni serotype O:2 ATCC 700819 [Shek 2017]
- agmatine + H2O <=> N-carbamoylputrescine + NH3; Lactococcus cremoris, Lactococcus cremoris CECT 8666 [del Rio 2015]

Substrates and products:
- L-arginine does not act as the substrate for isoform AguA1. The recombinant isoform AguA2 shows no deiminase activity; Listeria monocytogenes, Listeria monocytogenes 10403S [Cheng 2013]
- arginine, creatine and citrulline are no substrates; Zea mays, Glycine max [Park 1991]
- does not use L-arginine, L-argininamide, or arcaine (1,4-diguanidinobutane) as substrates; Enterococcus faecalis, Enterococcus faecalis ATCC 700802 [Llacer 2007]
- no activity with arginine, creatine, creatinine, guanidinoacetate, 3-guanidinopropionate and 4-guanidinobutytrate as substrates; Pseudomonas aeruginosa [Nakada 2003]
- substrate specificity, no activity with guanidinoacetic acid, beta-guanidinopropionic acid, gamma-guanidinobutyric acid, L-arginine, L-citrulline, L-glutamine, L-ornithine, N-carbamoyl-beta-alanine, N-carbamoyl-D,L-aspartic acid, putrescine, spermidine, allylcyanide, beta-cyano-L-alanine, indole-3-acetonitrile, 3-phenylpropionitrile; Arabidopsis thaliana [Janowitz 2003]
- Ac-SGRGK + H2O -> ? + NH3; Helicobacter pylori [Jones 2010a]
- agmatine + ADP + phosphate -> ATP + putrescine + NH3 + CO2; Cucumis sativus [Prasad 1986]
- agmatine + H2O -> N-carbamoylputrescine + NH3; Cucumis sativus, Zea mays, Pseudomonas aeruginosa, Pseudomonas aeruginosa PA14, Helicobacter pylori, Porphyromonas gingivalis, Streptococcus mutans, Enterococcus faecalis, Enterococcus faecalis ATCC 700802, Listeria monocytogenes serotype 1/2a, Listeria monocytogenes serotype 1/2a 10403S, Campylobacter jejuni subsp. jejuni serotype O:2, Campylobacter jejuni subsp. jejuni serotype O:2 ATCC 700819 [Sakakibara 2003, Yanagisawa 2001, Landete 2008, Williams 2010, Jones 2010b, Perez 2017, Soares 2016, Shek 2017]
- agmatine + H2O -> N-carbamoylputrescine + NH3 (agmatine deiminase system (AgDS)); Streptococcus mutans, Streptococcus mutans UA159 [Griswold 2006]
- agmatine + H2O -> N-carbamoylputrescine + NH3 (aguBA operon induced by a promoter in the aguR-aguB intergenic region); Pseudomonas aeruginosa [Nakada 2001]
- agmatine + H2O -> N-carbamoylputrescine + NH3 (assay at pH 5.5 or pH 7.0); Streptococcus mutans [Liu 2009a]
- agmatine + H2O -> N-carbamoylputrescine + NH3 (highly specific for); Arabidopsis thaliana [Janowitz 2003]
- agmatine + H2O -> N-carbamoylputrescine + NH3 (highly specific for agmatine); Enterococcus faecalis, Enterococcus faecalis ATCC 700802 [Llacer 2007]
- agmatine + H2O -> N-carbamoylputrescine + NH3 (multifunctional enzyme, acts also as putrescine transcarbamylase, putrescine synthase, ornithine transcarbamylase and carbamate kinase); Lathyrus sativus, Cucumis sativus, Rhodococcus sp., Rhodococcus sp. C-x [Srivenugopal 1981, Prasad 1986, Shoeb 1996]
- agmatine + H2O -> N-carbamoylputrescine + NH3 (product: major products. Ammonia and N-carbamoylputrescine are produced in approximately equimolar amounts); Helicobacter pylori [Jones 2010a]
- agmatine + H2O -> N-carbamoylputrescine + NH3 (sole substrate for AguA); Pseudomonas aeruginosa [Nakada 2003]
- agmatine + H2O -> NH3 + N-carbamoylputrescine (assay at pH 6.0, 30 min, reaction terminated by adding 10% trichloracetic acid); Streptococcus sanguinis, Streptococcus ratti, Streptococcus mutans, Streptococcus salivarius, Streptococcus oralis, Streptococcus sobrinus, Streptococcus criceti, Streptococcus downei, Streptococcus criceti AHT, Streptococcus sobrinus 6715, Streptococcus downei 33748 [Griswold 2009]
- agmatine + H2O -> putrescine + ? (25 mM, assay at pH 6.5, 10 min, 40°C); Selenomonas ruminantium [Liao 2008]
- agmatine + H2O => N-carbamoylputrescine + NH3; Lentilactobacillus hilgardii, Lentilactobacillus hilgardii XB [Arena 2008]
- agmatine + H2O => NH3 + N-carbamoylputrescine (assay at pH 6.5, 28°C, 8 h); Pseudomonas aeruginosa, Enterococcus faecalis, Bacillus cereus, Lentilactobacillus hilgardii, Bacillus cereus CECT 148, Enterococcus faecalis ATCC 11700, Lentilactobacillus hilgardii X1B [Landete 2008]
- agmatine + ornithine + H2O + phosphate -> putrescine + citrulline + NH3 + phosphate; Lathyrus sativus, Cucumis sativus [Srivenugopal 1981, Prasad 1986]
- carbamoyl phosphate + ADP + H2O <=> ATP + CO2 + NH3; Lathyrus sativus [Srivenugopal 1981]
- carbamoyl phosphate + ornithine <=> citrulline + phosphate; Lathyrus sativus [Srivenugopal 1981]
- guanidine + H2O -> ? + NH3; Helicobacter pylori [Jones 2010a]
- L-arginine + H2O -> ? + NH3; Helicobacter pylori [Jones 2010a]
- N-alpha-benzoyl-L-arginine amide + H2O -> ? + NH3; Helicobacter pylori [Jones 2010a]
- N-alpha-benzoyl-L-arginine ethyl ester + H2O -> ? + NH3; Helicobacter pylori [Jones 2010a]
- N-alpha-benzoyl-L-arginine methyl ester + H2O -> ? + NH3; Helicobacter pylori [Jones 2010a]
- N-carbamoylputrescine + phosphate <=> putrescine + carbamoyl phosphate; Lathyrus sativus [Srivenugopal 1981]
- streptomycin + H2O -> ? + NH3; Helicobacter pylori [Jones 2010a]

Activators (+):
- 2fold higher expression of aguB in presence of 10 mM agmatine, 2fold higher activity at pH 5.5; Streptococcus mutans [Liu 2009a]
- diverse polyamines and sugars increased putrescine production, e.g. succinic acid increases putrescine production, but does not alter agmatine deimination, overview; Pseudomonas aeruginosa [Landete 2008]
- ornithine, D-lactic acid, citric acid, L-malic acid, and DL-malic acid do not modify activity; Lentilactobacillus hilgardii [Arena 2008]
- agmatine; Streptococcus ratti, Streptococcus mutans, Streptococcus sobrinus, Streptococcus criceti, Streptococcus downei [Griswold 2009]
- AguR regulator; Enterococcus faecalis [Suarez 2013]
- histamine (at concentration of 0.1 g/l about 2% more putrescine production, at concentration of 1 g/l about 5% more putrescine production); Lentilactobacillus hilgardii [Landete 2008]
- histamine (at concentration of 0.1 g/l and 1.0 g/l about 10% more putrescine production); Pseudomonas aeruginosa [Landete 2008]
- L-lactic acid (shows a stimulatory effect on activity); Lentilactobacillus hilgardii [Arena 2008]
- spermidine (at concentration of 0.1 g/l about 10% more putrescine production, at concentration of 1 g/l 32% more putrescine production); Pseudomonas aeruginosa [Landete 2008]
- spermine (at concentration of 0.1 g/l about 2% more putrescine production, at concentration of 1 g/l 23% more putrescine production); Pseudomonas aeruginosa [Landete 2008]
- succinate (at concentration of 0.1 g/l about 15% more putrescine production, at concentration of 1 g/l about 35% more putrescine production); Pseudomonas aeruginosa [Landete 2008]
- succinate (at concentration of 1 g/l about 5% more putrescine production); Bacillus cereus [Landete 2008]
- tartaric acid (shows a stimulatory effect on activity); Lentilactobacillus hilgardii [Arena 2008]
- tyramine (at concentration of 0.1 g/l about 15% more putrescine production, at concentration of 1 g/l 20% more putrescine production); Pseudomonas aeruginosa [Landete 2008]
- tyramine (at concentration of 1 g/l about 2% more putrescine production); Lentilactobacillus hilgardii [Landete 2008]
- Urea; Evernia prunastri [Legaz 1983]

Inhibitors (-):
- no inhibitory effect on isoform AguA1 activity with Fe3+, Mg2+, and Ni2+; Listeria monocytogenes [Cheng 2013]
- 2-chloroacetamidine; Helicobacter pylori, Porphyromonas gingivalis, Streptococcus mutans, Listeria monocytogenes serotype 1/2a [Jones 2010b, Soares 2016]
- 8-Azaguanine; Evernia prunastri [Legaz 1983]
- agmatine (AgDS-deficient strain is unable to grow in the presence of 20 mM agmatine, suggesting that AgDS converts a growth-inhibitory substance into products that can enhance acid tolerance); Streptococcus mutans [Griswold 2006]
- agmatine (above 8 mM slight substrate inhibition); Evernia prunastri [Legaz 1983]
- Al3+ (1 mM); Selenomonas ruminantium [Liao 2008]
- arcaine (agmatine analogue, strong competitive inhibition); Cucumis sativus [Sakakibara 2003]
- arcaine (competitive inhibitor); Zea mays, Enterococcus faecalis [Yanagisawa 2001, Llacer 2007]
- arginine (highest inhibitory effect with 10 g/l arginine, up to 68% less putrescine production); Pseudomonas aeruginosa [Landete 2008]
- arginine (highest inhibitory effect with 10 g/l arginine, up to 75% less putrescine production); Lentilactobacillus hilgardii [Landete 2008]
- arginine (highest inhibitory effect with 10 g/l arginine, up to 80% less putrescine production); Bacillus cereus [Landete 2008]
- arginine (highest inhibitory effect with 10 g/l arginine, up to 83% less putrescine production); Enterococcus faecalis [Landete 2008]
- Ba2+; Oryza sativa [Chaudhuri 1985]
- Ca2+; Zea mays, Oryza sativa [Yanagisawa 1981, Chaudhuri 1985]
- cadaverine; Arachis hypogaea [Yanagisawa 1981, Chaudhuri 1985]
- cadaverine (competitive inhibition); Arachis hypogaea [Sindhu 1979]
- carbohydrate; Streptococcus mutans [Griswold 2009]
- cationic mercury (enzyme 90% inhibited at 0.1 mM); Pseudomonas aeruginosa [Nakada 2003]
- Co2+; Glycine max, Zea mays, Helicobacter pylori, Listeria monocytogenes [Park 1991, Jones 2010a, Cheng 2013]
- Co2+ (1 mM); Selenomonas ruminantium [Liao 2008]
- Co2+ (1 mM 55% inhibition); Zea mays [Yanagisawa 1981]
- Cu2+; Arachis hypogaea, Zea mays, Glycine max, Listeria monocytogenes [Sindhu 1979, Yanagisawa 1981, Park 1991, Cheng 2013]
- Cu2+ (1 mM); Selenomonas ruminantium [Liao 2008]
- Cu2+ (1 mM 100% inhibition); Zea mays [Yanagisawa 1981]
- cycloheximide; Evernia prunastri [Legaz 1983]
- Fe2+; Zea mays [Yanagisawa 1981]
- Fe2+ (1 mM); Selenomonas ruminantium [Liao 2008]
- Fe3+; Arachis hypogaea [Sindhu 1979]
- Fe3+ (1 mM); Selenomonas ruminantium [Liao 2008]
- fructose (at concentration of 0.1 g/l about 18% less putrescine production, at concentration of 1 g/l about 60% less putrescine production); Bacillus cereus [Landete 2008]
- fructose (at concentration of 0.1 g/l about 5% less putrescine production, at concentration of 1 g/l about 30% less putrescine production); Enterococcus faecalis [Landete 2008]
- fructose (at concentration of 0.1 g/l about 5% less putrescine production, at concentration of 1 g/l about 75% less putrescine production); Lentilactobacillus hilgardii [Landete 2008]
- fructose (at concentration of 0.1 g/l about 60% less putrescine production, at concentration of 1 g/l 70% less putrescine production); Pseudomonas aeruginosa [Landete 2008]
- glucose (at concentration of 0.1 g/l about 10% less putrescine production, at concentration of 1 g/l 19% less putrescine production); Pseudomonas aeruginosa [Landete 2008]
- glucose (at concentration of 0.1 g/l about 16% less putrescine production, at concentration of 1 g/l about 73% less putrescine production); Lentilactobacillus hilgardii [Landete 2008]
- glucose (at concentration of 0.1 g/l about 22% less putrescine production, at concentration of 1 g/l about 70% less putrescine production); Bacillus cereus [Landete 2008]
- glucose (at concentration of 0.1 g/l about 8% less putrescine production, at concentration of 1 g/l about 70% less putrescine production); Enterococcus faecalis [Landete 2008]
- Hg2+; Arachis hypogaea [Sindhu 1979]
- Hg2+ (strong inhibitor); Selenomonas ruminantium [Liao 2008]
- iodoacetamide; Glycine max, Zea mays, Helicobacter pylori, Porphyromonas gingivalis, Streptococcus mutans, Listeria monocytogenes serotype 1/2a [Park 1991, Jones 2010b, Soares 2016]
- iodoacetamide (about 70% inhibition at 2 mM, wild-type enzyme); Arabidopsis thaliana [Janowitz 2003]
- iodoacetamide (strong inhibitor); Selenomonas ruminantium [Liao 2008]
- iodoacetoamide (enzyme 95% inhibited at 0.1 mM); Pseudomonas aeruginosa [Nakada 2003]
- L-arginine (high concentration); Evernia prunastri [Legaz 1983]
- Mg2+; Zea mays, Oryza sativa [Yanagisawa 1981, Chaudhuri 1985]
- Mn2+; Oryza sativa [Chaudhuri 1985]
- N,N'-diguanidinobutane; Zea mays [Yanagisawa 1981]
- N,N'-diguanidinobutane (arcain, potential analogue of agmatine, 1 mM 50% inhibition); Zea mays [Smith 1969]
- N-(4-aminobutyl)-2-chloro-ethanimidamide; Listeria monocytogenes serotype 1/2a [Soares 2016]
- N-(4-aminobutyl)-2-chloro-ethanimidamide (i.e. ABCA , haloacetamidine-containing agmatine analogue); Helicobacter pylori [Jones 2010a]
- N-(4-aminobutyl)-2-chloroethanimidamide; Helicobacter pylori, Porphyromonas gingivalis, Streptococcus mutans [Jones 2010b]
- N-(4-aminobutyl)-2-fluoro-ethanimidamide; Listeria monocytogenes serotype 1/2a [Soares 2016]
- N-(4-aminobutyl)-2-fluoro-ethanimidamide (i.e. ABFA, haloacetamidine-containing agmatine analogue); Helicobacter pylori [Jones 2010a]
- N-(4-aminobutyl)-2-fluoroethanimidamide (inactivation proceeds via a multistep mechanism that requires general acid catalysis); Helicobacter pylori, Porphyromonas gingivalis, Streptococcus mutans [Jones 2010b]
- N-ethylmaleimide; Glycine max, Zea mays [Park 1991]
- NaCN; Zea mays [Smith 1969]
- NEM (1 mM); Arabidopsis thaliana [Janowitz 2003]
- Ni2+; Zea mays, Helicobacter pylori [Yanagisawa 1981, Jones 2010a]
- Ni2+ (1 mM); Selenomonas ruminantium [Liao 2008]
- p-chloromercuribenzoate; Zea mays, Arachis hypogaea, Glycine max [Smith 1969, Sindhu 1979, Yanagisawa 1981, Park 1991]
- p-chloromercuribenzoate (enzyme 12% inhibited at 0.1 mM); Pseudomonas aeruginosa [Nakada 2003]
- putrescine; Arachis hypogaea [Sindhu 1979, Yanagisawa 1981, Chaudhuri 1985]
- Semicarbazide; Zea mays, Evernia prunastri [Smith 1969, Legaz 1983]
- spermidine; Arachis hypogaea, Oryza sativa [Yanagisawa 1981, Chaudhuri 1985, Park 1991]
- spermidine (at concentration of 0.1 g/l about 10% less putrescine production, at concentration of 1 g/l about 20% less putrescine production); Bacillus cereus [Landete 2008]
- spermidine (at concentration of 0.1 g/l about 18% less putrescine production, at concentration of 1 g/l about 25% less putrescine production); Enterococcus faecalis [Landete 2008]
- spermidine (at concentration of 0.1 g/l about 5% less putrescine production, at concentration of 1 g/l about 23% less putrescine production); Lentilactobacillus hilgardii [Landete 2008]
- spermidine (competitive inhibition); Arachis hypogaea [Sindhu 1979]
- spermine; Arachis hypogaea, Oryza sativa [Yanagisawa 1981, Chaudhuri 1985, Park 1991]
- spermine (10 mM, 50% inhibition); Arachis hypogaea [Sindhu 1979]
- spermine (at concentration of 0.1 g/l about 10% less putrescine production, at concentration of 1 g/l about 20% less putrescine production); Bacillus cereus [Landete 2008]
- spermine (at concentration of 0.1 g/l about 20% less putrescine production, at concentration of 1 g/l about 25% less putrescine production); Lentilactobacillus hilgardii [Landete 2008]
- spermine (at concentration of 0.1 g/l about 5% less putrescine production, at concentration of 1 g/l about 25% less putrescine production); Enterococcus faecalis [Landete 2008]
- succinate (at concentration of 0.1 g/l and 1 g/l only about 2% less putrescine production); Lentilactobacillus hilgardii [Landete 2008]
- tryptamine; Arachis hypogaea [Yanagisawa 1981, Chaudhuri 1985]
- tryptamine (2.5 mM, 50% inhibition); Arachis hypogaea [Sindhu 1979]
- tyramine (at concentration of 0.1 g/l about 2% less putrescine production); Lentilactobacillus hilgardii [Landete 2008]
- Zn2+; Arachis hypogaea, Zea mays, Glycine max, Helicobacter pylori, Listeria monocytogenes [Sindhu 1979, Yanagisawa 1981, Park 1991, Jones 2010a, Cheng 2013]
- Zn2+ (1 mM); Selenomonas ruminantium [Liao 2008]
- Zn2+ (1 mM 85% inhibition); Zea mays [Yanagisawa 1981]

Ki:
- 0.0033 mM for arcaine; Zea mays [Yanagisawa 2001]
- 0.0071 mM for arcaine (pH 7.0, 30°C); Cucumis sativus [Sakakibara 2003]
- 0.028 mM for arcaine (at 37°C); Enterococcus faecalis [Llacer 2007]
- 10 mM for spermine; Arachis hypogaea [Sindhu 1979]
- 2.5 mM for tryptamine; Arachis hypogaea [Sindhu 1979]

IC50:
- 0.00026 mM for N-(4-aminobutyl)-2-chloroethanimidamide (pH 8.0, 37°C); Streptococcus mutans [Jones 2010b]
- 0.00027 mM for N-(4-aminobutyl)-2-fluoroethanimidamide (pH 8.0, 37°C); Streptococcus mutans [Jones 2010b]
- 0.00087 mM for N-(4-aminobutyl)-2-chloro-ethanimidamide (wild-type, pH 8.0, 37°C); Helicobacter pylori [Jones 2010a]
- 0.00087 mM for N-(4-aminobutyl)-2-chloroethanimidamide (pH 8.0, 37°C); Helicobacter pylori [Jones 2010b]
- 0.0068 mM for N-(4-aminobutyl)-2-fluoro-ethanimidamide (wild-type, pH 8.0, 37°C); Helicobacter pylori [Jones 2010a]
- 0.0068 mM for N-(4-aminobutyl)-2-fluoroethanimidamide (pH 8.0, 37°C); Helicobacter pylori [Jones 2010b]
- 0.013 mM for Co2+ (wild-type, pH 8.0, 37°C); Helicobacter pylori [Jones 2010a]
- 0.015 mM for N-(4-aminobutyl)-2-chloroethanimidamide (pH 8.0, 37°C); Porphyromonas gingivalis [Jones 2010b]
- 0.03 mM for Zn2+ (wild-type, pH 8.0, 37°C); Helicobacter pylori [Jones 2010a]
- 0.034 mM for Cu2+ (at 25°C and pH 7.5); Listeria monocytogenes [Cheng 2013]
- 0.0785 mM for N-(4-aminobutyl)-2-chloro-ethanimidamide (pH 7.5, 25°C); Listeria monocytogenes serotype 1/2a [Soares 2016]
- 0.091 mM for N-(4-aminobutyl)-2-fluoroethanimidamide (pH 8.0, 37°C); Porphyromonas gingivalis [Jones 2010b]
- 0.1 mM for Ni2+ (wild-type, pH 8.0, 37°C); Helicobacter pylori [Jones 2010a]
- 0.146 mM for N-(4-aminobutyl)-2-fluoro-ethanimidamide (pH 7.5, 25°C); Listeria monocytogenes serotype 1/2a [Soares 2016]
- 0.25 mM for Zn2+ (at 25°C and pH 7.5); Listeria monocytogenes [Cheng 2013]
- 2.89 mM for Co2+ (at 25°C and pH 7.5); Listeria monocytogenes [Cheng 2013]
- 221 mM for 2-chloroacetamidine (pH 7.5, 25°C); Listeria monocytogenes serotype 1/2a [Soares 2016]

References:
[Le Rudulier 1980] Le Rudulier, D.; Goas, G. Biogenese de la N-carbamylputrescine et de la putrescine dans les plantules de Glycine max (L.) Merr (1980), Physiol. Veg., 18, 609-616.
[Smith 1969] Smith, T.A. Agmatine iminohydrolase in maize (1969), Phytochemistry, 8, 2111-2117.
[Sindhu 1979] Sindhu, R.K.; Desai, H.V. Purification and properties of agmatine iminohydrolase from groundnut cotyledons (1979), Phytochemistry, 18, 1937-1938.
[Yanagisawa 1981] Yanagisawa, H.; Suzuki, Y. Corn agmatine iminohydrolase. Purification and properties (1981), Plant Physiol., 67, 697-700.
[Srivenugopal 1981] Srivenugopal, K.S.; Adiga, P.R. Enzymic conversion of agmatine to putrescine in Lathyrus sativus seedlings. Purification and properties of a multifunctional enzyme (putrescine synthase) (1981), J. Biol. Chem., 256, 9532-9541.
[Simon 1982] Simon, J.P.; Stalon, V. Enzymes of agmatine degradation and the control of their synthesis in Streptococcus faecalis (1982), J. Bacteriol., 11, 676-681.
[Legaz 1983] Legaz, M.E.; Iglesias, A.; Vicente, C. Regulation of agmatine iminohydrolase of Evernia prunastri by L-arginine metabolites (1983), Z. Pflanzenphysiol., 110, 53-59.
[Chaudhuri 1985] Chaudhuri, M.M.; Ghosh, B. Agmatine deiminase in rice seedlings (1985), Phytochemistry, 24, 2433-2435.
[Prasad 1986] Prasad, G.L.; Adiga, P.R. Purification and characterization of putrescine synthase from cucumber seedlings. A multifunctional enzyme involved in putrescine biosynthesis (1986), J. Biosci., 10, 373-391.
[Park 1991] Park, K.H.; Cho, Y.D. Purification of monomeric agmatine iminohydrolase from soybean (1991), Biochem. Biophys. Res. Commun., 174, 32-36.
[Shoeb 1996] Shoeb, S.M.; Shimizu, E.; Yorifuji, T. Differential enzymatic measurement of agmatine, putrescine, and diguanidinobutane (1996), Biosci. Biotechnol. Biochem., 60, 69-72.
[Nakada 2003] Nakada, Y.; Itoh, Y. Identification of the putrescine biosynthetic genes in Pseudomonas aeruginosa and characterization of agmatine deiminase and N-carbamoylputrescine amidohydrolase of the arginine decarboxylase pathway (2003), Microbiology, 149, 707-714.
[Janowitz 2003] Janowitz, T.; Kneifel, H.; Piotrowski, M. Identification and characterization of plant agmatine iminohydrolase, the last missing link in polyamine biosynthesis of plants (2003), FEBS Lett., 544, 258-261.
[Sakakibara 2003] Sakakibara, Y.; Yanagisawa, H. Agmatine deiminase from cucumber seedlings is a mono-specific enzyme: purification and characteristics (2003), Protein Expr. Purif., 30, 88-93.
[Nakada 2001] Nakada, Y.; Jiang, Y.; Nishijyo, T.; Itoh, Y.; Lu, C.D. Molecular characterization and regulation of the aguBA operon, responsible for agmatine utilization in Pseudomonas aeruginosa PAO1 (2001), J. Bacteriol., 183, 6517-6524.
[Griswold 2006] Griswold, A.R.; Jameson-Lee, M.; Burne, R.A. Regulation and physiologic significance of the agmatine deiminase system of Streptococcus mutans UA159 (2006), J. Bacteriol., 188, 834-841.
[Yanagisawa 2001] Yanagisawa, H. Agmatine deiminase from maize shoots: purification and properties (2001), Phytochemistry, 56, 643-647.
[Llacer 2007] Llacer, J.L.; Polo, L.M.; Tavarez, S.; Alarcon, B.; Hilario, R.; Rubio, V. The gene cluster for agmatine catabolism of Enterococcus faecalis: study of recombinant putrescine transcarbamylase and agmatine deiminase and a snapshot of agmatine deiminase catalyzing its reaction (2007), J. Bacteriol., 189, 1254-1265.
[Liao 2008] Liao, S.; Poonpairoj, P.; Ko, K.; Takatuska, Y.; Yamaguchi, Y.; Abe, N.; Kaneko, J.; Kamio, Y. Occurrence of agmatine pathway for putrescine synthesis in Selenomonas ruminatium (2008), Biosci. Biotechnol. Biochem., 72, 445-455.
[Arena 2008] Arena, M.E.; Landete, J.M.; Manca de Nadra, M.C.; Pardo, I.; Ferrer, S. Factors affecting the production of putrescine from agmatine by Lactobacillus hilgardii XB isolated from wine (2008), J. Appl. Microbiol., 105, 158-165.
[Landete 2008] Landete, J.M.; Arena, M.E.; Pardo, I.; Manca de Nadra, M.C.; Ferrer, S. Comparative survey of putrescine production from agmatine deamination in different bacteria (2008), Food Microbiol., 25, 882-887.
[Liu 2009a] Liu, Y.; Zeng, L.; Burne, R.A. AguR is required for induction of the Streptococcus mutans agmatine deiminase system by low pH and agmatine (2009), Appl. Environ. Microbiol., 75, 2629-2637.
[Griswold 2009] Griswold, A.R.; Nascimento, M.M.; Burne, R.A. Distribution, regulation and role of the agmatine deiminase system in mutans streptococci (2009), Oral Microbiol. Immunol., 24, 79-82.
[Jones 2010a] Jones, J.E.; Causey, C.P.; Lovelace, L.; Knuckley, B.; Flick, H.; Lebioda, L.; Thompson, P.R. Characterization and inactivation of an agmatine deiminase from Helicobacter pylori (2010), Bioorg. Chem., 38, 62-73.
[Coton 2010] Coton, M.; Romano, A.; Spano, G.; Ziegler, K.; Vetrana, C.; Desmarais, C.; Lonvaud-Funel, A.; Lucas, P.; Coton, E. Occurrence of biogenic amine-forming lactic acid bacteria in wine and cider (2010), Food Microbiol., 27, 1078-1085.
[Liu 2009b] Liu, Y.; Burne, R.A. Multiple two-component systems of Streptococcus mutans regulate agmatine deiminase gene expression and stress tolerance (2009), J. Bacteriol., 191, 7363-7366.
[Williams 2010] Williams, B.J.; Du, R.H.; Calcutt, M.W.; Abdolrasulnia, R.; Christman, B.W.; Blackwell, T.S. Discovery of an operon that participates in agmatine metabolism and regulates biofilm formation in Pseudomonas aeruginosa (2010), Mol. Microbiol., 76, 104-119.
[Jones 2010b] Jones, J.E.; Dreyton, C.J.; Flick, H.; Causey, C.P.; Thompson, P.R. Mechanistic studies of agmatine deiminase from multiple bacterial species (2010), Biochemistry, 49, 9413-9423.
[Landete 2010] Landete, J.M.; Arena, M.E.; Pardo, I.; Manca de Nadra, M.C.; Ferrer, S. The role of two families of bacterial enzymes in putrescine synthesis from agmatine via agmatine deiminase (2010), Int. Microbiol., 13, 169-177.
[del Rio 2015] del Rio, B.; Linares, D.M.; Ladero, V.; Redruello, B.; Fernandez, M.; Martin, M.C.; Alvarez, M.A. Putrescine production via the agmatine deiminase pathway increases the growth of Lactococcus lactis and causes the alkalinization of the culture medium (2015), Appl. Microbiol. Biotechnol., 99, 897-905.
[Marchenko 2015] Marchenko, M.; Thomson, A.; Ellis, T.N.; Knuckley, B.; Causey, C.P. Development of a clickable activity-based protein profiling (ABPP) probe for agmatine deiminases (2015), Bioorg. Med. Chem., 23, 2159-2167.
[Cheng 2013] Cheng, C.; Chen, J.; Fang, C.; Xia, Y.; Shan, Y.; Liu, Y.; Wen, G.; Song, H.; Fang, W. Listeria monocytogenes aguA1, but not aguA2, encodes a functional agmatine deiminase: biochemical characterization of its catalytic properties and roles in acid tolerance (2013), J. Biol. Chem., 288, 26606-26615.
[Chen 2013] Chen, J.; Chen, F.; Cheng, C.; Fang, W. Prevalence of the lmo0036-0043 gene cluster encoding arginine deiminase and agmatine deiminase systems in Listeria monocytogenes (2013), New Microbiol., 36, 187-192.
[Suarez 2013] Suarez, C.; Espariz, M.; Blancato, V.S.; Magni, C.; PLoS ONE 8, e76170 (2013) Expression of the agmatine deiminase pathway in Enterococcus faecalis is activated by the AguR regulator and repressed by CcpA and PTS(Man) systems
[Perez 2017] Perez, M.; Ladero, V.; Del Rio, B.; Redruello, B.; de Jong, A.; Kuipers, O.; Kok, J.; Martin, M.C.; Fernandez, M.; Alvarez, M.A. The relationship among tyrosine decarboxylase and agmatine deiminase pathways in Enterococcus faecalis (2017), Front. Microbiol., 8, 2107 .
[Soares 2016] Soares, C.A.; Knuckley, B. Mechanistic studies of the agmatine deiminase from Listeria monocytogenes (2016), Biochem. J., 473, 1553-1561 .
[Shek 2017] Shek, R.; Dattmore, D.A.; Stives, D.P.; Jackson, A.L.; Chatfield, C.H.; Hicks, K.A.; French, J.B. Structural and functional basis for targeting Campylobacter jejuni agmatine deiminase to overcome antibiotic resistance (2017), Biochemistry, 56, 6734-6742 .